A KEGG ortholog group

[Functional classification]
  KEGG Orthology (KO) > Brite Hierarchies > Protein families: genetic information processing > Membrane trafficking
  Membrane trafficking > Endocytosis > Others > EFR3-PI4KIII alpha complex and associated proteins

This ortholog is cargo-transport protein YPP1.
KEGG ortholog K21845
Symbol: YPP1

[Genes in model organisms]
  Saccharomyces cerevisiae (budding yeast): YPP1
  Schizosaccharomyces pombe (fission yeast): ypp1

[References]
  Zhai C et al. Ypp1/YGR198w plays an essential role in phosphoinositide signalling at the plasma membrane. Biochem J 415:455-66 (2008) PMID:18601652
